superpathway of flavones and derivatives biosynthesis (part 3 of 3)

Organisms with evidence: Arabidopsis thaliana
Source: PlantCyc 17.0

Reaction steps (part 3 of 3):
14. UDP-α-D-glucose + kaempferol 3-O-β-D-glucoside => H+ + kaempferol 3-O-β-D-glucosyl-(1->2)-β-D-glucoside + UDP (EC 2.4.1.239; RXN-8289)
   enzyme: flavonol 3-O-glucoside glucosyltransferase [Pisum sativum], gene not recorded; inhibited by UDP (allosteric), UDP; evidence: PMID 160697, 6462109. Note: Glucosyltransferases involved in the production of flavonol triglucoside have been identified in crude enzyme extracts from Pisum sativum seedlings. It could be shown that three different glucosyltransferases are involved in the sequential glucosylation of flavonol aglycones such as kaempferol, quercetin and myrecitin. The partially purified flavonol 3-O-glucoside glucosyltransferase accepted only flavonol 3-O-monoglucosides forming the corresponding flavonol 3-O-diglucoside but was unable to glucosylate flavonol aglycones or diglucosides. The enzyme specifically attached glucose to the 2'-position of the kaempferol 3-O-glucose moiety. Although the enzyme could use TDP-glucose, UDP-glucose was the preferred donor with a threefold higher rate of glucose incorporation.
15. kaempferol 3-O-β-D-glucosyl-(1->2)-β-D-glucoside + UDP-β-L-rhamnose => kaempferol 3-O-β-D-glucosyl-(1->2)-β-D-glucoside-7-O-α-L-rhamnoside + UDP (EC 2.4.1; RXN-14009)
   enzyme: kaempferol 3-sophoroside 7-O-rhamnosyltransferase [Arabidopsis thaliana], encoded by UGT89C1 (AT1G06000); evidence: PMID 17314094. Note: Utilizing transcriptome coexpression analysis comparing the correlation of the expression of known flavonoid biosynthetic genes with candidate genes a potential glycosyltransferase gene was identified in Arabidopsis thaliana. The gene (UGT89C1/At1g06000) encoded a flavonol 7-O-rhamnosyltransferase which exclusively rhamnosylated the 7-position of flavonol mono- and diglucosides and could only utilize UDP-β-L-rhamnose as sugar donor. The molecular function of the flavonol 7-O-rhamnosyltransferase was confirmed through T-DNA mutants with an transcriptional blocked UGT89C1. The metabolic profile of the knock-out mutant lacked all typical rhamnosylated compounds usually dominating the Arabidopsis wildtyp. The full length cDNA encoding the flavonol 7-O-rhamnosyltransferase was recombinant expressed in Escherichia coli and characterized in terms of catalytic properties. The flavonol 7-O-rhamnosyltransferase was able to catalyze the formation of kaempferol-3-rhamnoside-7-rhamnoside from kaempferol-3-rhamnoside, kaempferol-3-glucoside-7-rhamnoside from kaempferol-3-glucoside, kaempferol-3-O-gentiobioside-7-O-rhamnoside from kaempferol-3-gentiobioside and kaempferol 3-O-rhamnosyl(1->2)glucoside-7-O-rhamnoside from kaempferol 3-O-β-D-glucosyl-(1->2)-glucoside. When quercetin mono- and diglucosides were used as substrates the flavonol 7-O-rhamnosyltransferase converted with lower efficiency quercetin 3-O-rhamnoside to quercetin-3-rhamnoside-7-rhamnoside and with high efficiency quercetin-3-glucoside to quercetin-3-O-glucoside-7-O-rhamnoside, quercetin 3-O-sophoroside to quercetin 3-O-rhamnosyl(1->2)glucoside-7-O-rhamnoside and quercetin-3-gentiobioside to quercetin 3-O-gentiobioside-7-O-rhamnoside. The flavonol 7-O-rhamnosyltransferase was highly expressed in floral buds but showed only a low expression in roots, stems and siliques. Whereas the kaempferol glycosides dominated in leaves, quercetin glycosides were more abundant in floral buds and flowers.
16. kaempferol 3-O-β-D-glucoside + UDP-α-D-glucose => kaempferol 3-O-β-gentiobioside + UDP (EC 2.4.1; RXN-13830)
   enzyme: kaempferol-3-O-glucoside 1,6-glucosyltransferase [Catharanthus roseus], gene not recorded (protein curcumin glucoside 1,6-glucosyltransferase); activated by (-)-methyl jasmonate; evidence: PMID 17940060. Note: A UDP-α-D-glucose dependent curcumin glucoside 1,6-glucosyltransferase (UCGGT) was identified, purified and catalytically characterized from methyl jasmonate treated cultured cells of Catharanthus roseus. The UCGGT transferred β-D-glucose with strict regioselectivity (1->6) to various flavonoid glucosides, hence biosynthesizing the respective gentioside derivatives. When curcumin monoglucoside was provided as substrate UCGGT was able to catalyze the in vitro formation of curcumin 4'-O-β-D-gentiobioside. In the case of curcumin diglucoside as substrate UCGGT catalyzed the sequential, regioselective 1->6 addition of β-D-glucose to the 4'-positioned glucose (A-ring) and the 4"-positioned glucose (B-ring) forming curcumin 4'-O-β-D-gentiobiosyl 4''-O-β-D-glucoside and curcumin 4',4''-O-β-D-digentiobioside, respectively. In addition, UCGGT catalyzed the corresponding gentiobioside formation of flavonol and flavone glucosides. The preferred activated sugar donor for the curcumin glucoside 1,6-glucosyltransferase was UDP-α-D-glucose but the enzyme also exhibited a relative activity of 26% towards UDP-α-D-galactose.
   enzyme: kaempferol-3-O-glucoside 1,6-glucosyltransferase [Catharanthus roseus], encoded by UGT3; activated by (-)-methyl jasmonate; evidence: PMID 19561332. Note: The cDNA encoding a flavonoid glucoside 1,6-glucosyltransferase was identified from a cDNA library of methyl jasmonate induced Catharanthus roseus cultured cells. The cDNA was expressed in Escherichia coli, purified and characterized with regard to molecular function and catalytic properties. The flavonoid glucoside 1,6-glucosyltransferase (UGT3) was able to catalyze the sequential sugar chain elongation of quercetin-3-glucoside to yield, over time, quercetin-3-gentiobioside, quercetin-3-gentiotrioside and quercetin-3-gentiotetraside. UGT3 only exhibited activity with β-D-glucose and catalyzed the 1,6-addition of β-D-glucose to another β-D-glucose molecule, hence forming gentiosides of varying length. The enzyme did not work on aglycones but accepted a broader spectrum of glucosylated phenolics including flavonole, flavone, isoflavone, polyketide and lignans. It appears that with regard to turnover efficiency (Kcat) the number of hydroxyl groups on ring B influences the enzyme activity. The glucosidic conversion of flavonoids with single 4'-OH groups on the B-ring was more efficient than with flavonoids possessing multiple hydroxyl groups. These results indicate that UGT3 recognizes both aglycone and glycone structure of potential substrates. A homology-based model structure of UGT3 docked with quercetin-3-glucoside and β-D-glucose indicated the importance of His125 and Asn206 for providing a wide enough pocket for the flavonoid glucosides to bind. His125 was also involved in the acceptor stabilization in the active center. UGT3 transcripts were only detected in leaves of Catharanthus roseus. The in vivo function of UGT3 as flavonoid glucosyltransferase remains to be shown as flavonoid gentiosides have not yet been reported from Catharanthus indicating another or additional function of the glucosyltransferase in xenobitics detoxification.
   follows step 13
17. kaempferol 3-O-β-gentiobioside + UDP-β-L-rhamnose => H+ + kaempferol-3-O-β-gentiobioside-7-O-α-L-rhamnoside + UDP (EC 2.4.1; RXN-14008)
   enzyme: kaempferol 3-gentiobioside 7-O-rhamnosyltransferase [Arabidopsis thaliana], encoded by UGT89C1 (AT1G06000); evidence: PMID 17314094. Note: Utilizing transcriptome coexpression analysis comparing the correlation of the expression of known flavonoid biosynthetic genes with candidate genes a potential glycosyltransferase gene was identified in Arabidopsis thaliana. The gene (UGT89C1/At1g06000) encoded a flavonol 7-O-rhamnosyltransferase which exclusively rhamnosylated the 7-position of flavonol mono- and diglucosides and could only utilize UDP-β-L-rhamnose as sugar donor. The molecular function of the flavonol 7-O-rhamnosyltransferase was confirmed through T-DNA mutants with an transcriptional blocked UGT89C1. The metabolic profile of the knock-out mutant lacked all typical rhamnosylated compounds usually dominating the Arabidopsis wildtyp. The full length cDNA encoding the flavonol 7-O-rhamnosyltransferase was recombinant expressed in Escherichia coli and characterized in terms of catalytic properties. The flavonol 7-O-rhamnosyltransferase was able to catalyze the formation of kaempferol-3-rhamnoside-7-rhamnoside from kaempferol-3-rhamnoside, kaempferol-3-glucoside-7-rhamnoside from kaempferol-3-glucoside, kaempferol-3-O-gentiobioside-7-O-rhamnoside from kaempferol-3-gentiobioside and kaempferol 3-O-rhamnosyl(1->2)glucoside-7-O-rhamnoside from kaempferol 3-O-β-D-glucosyl-(1->2)-glucoside. When quercetin mono- and diglucosides were used as substrates the flavonol 7-O-rhamnosyltransferase converted with lower efficiency quercetin 3-O-rhamnoside to quercetin-3-rhamnoside-7-rhamnoside and with high efficiency quercetin-3-glucoside to quercetin-3-O-glucoside-7-O-rhamnoside, quercetin 3-O-sophoroside to quercetin 3-O-rhamnosyl(1->2)glucoside-7-O-rhamnoside and quercetin-3-gentiobioside to quercetin 3-O-gentiobioside-7-O-rhamnoside. The flavonol 7-O-rhamnosyltransferase was highly expressed in floral buds but showed only a low expression in roots, stems and siliques. Whereas the kaempferol glycosides dominated in leaves, quercetin glycosides were more abundant in floral buds and flowers.
18. UDP-α-D-glucose + kaempferol 3-O-β-D-glucoside => kaempferol 3,7-bis-O-β-D-glucoside + UDP (EC 2.4.1; RXN-8270)
   enzyme: flavonol 7-O-glucosyltransferase [Arabidopsis thaliana], encoded by UGT73B2 (AT4G34135); evidence: PMID 14697269. Note: The cDNA encoding a flavonol 3-O-glucosyltransferase (AtGT-1) was isolated from Arabidopsis thaliana. Its molecular function of attaching glucose to the 3-O-position of the C-ring was confirmed as recombinant protein expressed in E. coli. However, although the enzyme preferred to glucosylate the 3-O-position of flavonols such as kaempferol, quercetin and isorhamnetin, flavonoids missing the 3-hydroxyl group such as the flavanones eriodictyol and naringenin or the flavones luteolin and apigenin were glucosylated with high efficiency at the 7-O-position of the A-ring. In contrary to the reported substrate specificity of this enzyme another author reported the characterization of an enzyme encoded by the same locus (At4g34135) that has been specific for the 7-O-position (A-ring) of flavonols, flavanones and flavones but also had a lower affinity to glucosylate the 3-O-position (C-ring) of kaempferol and quercetin, eventually also forming the flavonol 3,5-diglucosides. The reversed position preference of the two reported enzymes originating from the same locus remains to be validated but may reflect the low substrate specificity of that glucosyltransferase (UGT73B2). Additional information: The Arabidopsis locus At4g34135 consists of two splice variants (At4g34135.1 and At4g34135.2)
   follows step 13
19. kaempferol + UDP-β-L-rhamnose => H+ + kaempferol-3-O-α-L-rhamnopyranoside + UDP (EC 2.4.1; RXN1F-474)
   enzyme: flavonol-3-O-rhamnosyltransferase [Arabidopsis thaliana], encoded by UGT78D1 (AT1G30530); evidence: PMID 12900416. Note: Using a functional genomics approach to identify candidate genes in mutant lines of Arabidopsis lacking the commonly found flavonol-3-O-rhamnoside-7-O-rhamnosides, the cDNA encoding UDP-rhamnose:flavonol-3-O-rhamnosyltransferase (UGT78D1) was isolated from Arabidopsis thaliana. Its molecular function of attaching a rhamnosyl residue to the 3-O-position of the flavonols kaempferol and quercetin was confirmed by expressing and characterizing the recombinant protein in E. coli. The glycosylation pattern obtained from UGT78D1 mutants and the preference of the 7-O-glucosyltransferase (UGT73C6) for glycosides rather than flavonol aglycons indicates that the 3-O-rhamnosylation is the first step in forming the predominant flavonol diglycosides (flavonol 3-O-rhamnoside-7-O-rhamnoside, flavonol 3-O-rhamnoside-7-O-glucoside) present in Arabidopsis.
20. UDP-α-D-glucose + kaempferol-3-O-α-L-rhamnopyranoside => kaempferol 7-O-β-D-glucoside-3-O-α-L-rhamnoside + UDP (EC 2.4.1; RXN-8266)
   enzyme: flavonol-3-O-glycoside-7-O-glucosyltransferase [Arabidopsis thaliana], encoded by UGT73C6 (AT2G36790); evidence: PMID 12900416. Note: Using a functional genomics approach to identify candidate genes in mutant lines of Arabidopsis lacking the commonly found flavonol-3-O-rhamnoside-7-O-rhamnosides, the cDNA encoding UDP-glucose:flavonol-3-O-glycoside-7-O-glucosyltransferase (UGT73C6) was isolated from Arabidopsis thaliana. Its molecular function of attaching a glucosyl residue to the 7-O-position of the flavonols kaempferol, quercetin and their 3-O-glycoside derivatives was confirmed by expressing and characterizing the recombinant protein in E. coli. UGT73C6 expressed a 10 time higher specific activity towards kaempferol/quercetin 3-O-rhamnoside in comparison to the corresponding aglycones. The glycosylation pattern obtained from UGT78D1 mutants and the preference of the 7-O-glucosyltransferase (UGT73C6) for glycosides indicates that the 7-O-glucosylation is the second step in forming the predominant flavonol diglycosides (flavonol 3-O-rhamnoside-7-O-rhamnoside, flavonol 3-O-rhamnoside-7-O-glucoside) present in Arabidopsis.
21. kaempferol-3-O-α-L-rhamnopyranoside + UDP-β-L-rhamnose => kaempferol-3,7-bis-O-α-L-rhamnoside + UDP (EC 2.4.1; RXN1F-475)
   enzyme: kaempferol 3-rhamnoside 7-O-rhamnosyltransferase [Arabidopsis thaliana], encoded by UGT89C1 (AT1G06000); evidence: PMID 17314094. Note: Utilizing transcriptome coexpression analysis comparing the correlation of the expression of known flavonoid biosynthetic genes with candidate genes a potential glycosyltransferase gene was identified in Arabidopsis thaliana. The gene (UGT89C1/At1g06000) encoded a flavonol 7-O-rhamnosyltransferase which exclusively rhamnosylated the 7-position of flavonol mono- and diglucosides and could only utilize UDP-β-L-rhamnose as sugar donor. The molecular function of the flavonol 7-O-rhamnosyltransferase was confirmed through T-DNA mutants with an transcriptional blocked UGT89C1. The metabolic profile of the knock-out mutant lacked all typical rhamnosylated compounds usually dominating the Arabidopsis wildtyp. The full length cDNA encoding the flavonol 7-O-rhamnosyltransferase was recombinant expressed in Escherichia coli and characterized in terms of catalytic properties. The flavonol 7-O-rhamnosyltransferase was able to catalyze the formation of kaempferol-3-rhamnoside-7-rhamnoside from kaempferol-3-rhamnoside, kaempferol-3-glucoside-7-rhamnoside from kaempferol-3-glucoside, kaempferol-3-O-gentiobioside-7-O-rhamnoside from kaempferol-3-gentiobioside and kaempferol 3-O-rhamnosyl(1->2)glucoside-7-O-rhamnoside from kaempferol 3-O-β-D-glucosyl-(1->2)-glucoside. When quercetin mono- and diglucosides were used as substrates the flavonol 7-O-rhamnosyltransferase converted with lower efficiency quercetin 3-O-rhamnoside to quercetin-3-rhamnoside-7-rhamnoside and with high efficiency quercetin-3-glucoside to quercetin-3-O-glucoside-7-O-rhamnoside, quercetin 3-O-sophoroside to quercetin 3-O-rhamnosyl(1->2)glucoside-7-O-rhamnoside and quercetin-3-gentiobioside to quercetin 3-O-gentiobioside-7-O-rhamnoside. The flavonol 7-O-rhamnosyltransferase was highly expressed in floral buds but showed only a low expression in roots, stems and siliques. Whereas the kaempferol glycosides dominated in leaves, quercetin glycosides were more abundant in floral buds and flowers.
   follows step 19
22. kaempferol 3-O-β-D-glucoside + UDP-β-L-rhamnose => kaempferol-3-O-β-D-glucopyranoside-7-O-α-L-rhamnopyranoside + UDP (EC 2.4.1; RXN1F-443)
   enzyme: kaempferol 3-glucoside 7-O-rhamnosyltransferase [Arabidopsis thaliana], encoded by UGT89C1 (AT1G06000); evidence: PMID 17314094. Note: Utilizing transcriptome coexpression analysis comparing the correlation of the expression of known flavonoid biosynthetic genes with candidate genes a potential glycosyltransferase gene was identified in Arabidopsis thaliana. The gene (UGT89C1/At1g06000) encoded a flavonol 7-O-rhamnosyltransferase which exclusively rhamnosylated the 7-position of flavonol mono- and diglucosides and could only utilize UDP-β-L-rhamnose as sugar donor. The molecular function of the flavonol 7-O-rhamnosyltransferase was confirmed through T-DNA mutants with an transcriptional blocked UGT89C1. The metabolic profile of the knock-out mutant lacked all typical rhamnosylated compounds usually dominating the Arabidopsis wildtyp. The full length cDNA encoding the flavonol 7-O-rhamnosyltransferase was recombinant expressed in Escherichia coli and characterized in terms of catalytic properties. The flavonol 7-O-rhamnosyltransferase was able to catalyze the formation of kaempferol-3-rhamnoside-7-rhamnoside from kaempferol-3-rhamnoside, kaempferol-3-glucoside-7-rhamnoside from kaempferol-3-glucoside, kaempferol-3-O-gentiobioside-7-O-rhamnoside from kaempferol-3-gentiobioside and kaempferol 3-O-rhamnosyl(1->2)glucoside-7-O-rhamnoside from kaempferol 3-O-β-D-glucosyl-(1->2)-glucoside. When quercetin mono- and diglucosides were used as substrates the flavonol 7-O-rhamnosyltransferase converted with lower efficiency quercetin 3-O-rhamnoside to quercetin-3-rhamnoside-7-rhamnoside and with high efficiency quercetin-3-glucoside to quercetin-3-O-glucoside-7-O-rhamnoside, quercetin 3-O-sophoroside to quercetin 3-O-rhamnosyl(1->2)glucoside-7-O-rhamnoside and quercetin-3-gentiobioside to quercetin 3-O-gentiobioside-7-O-rhamnoside. The flavonol 7-O-rhamnosyltransferase was highly expressed in floral buds but showed only a low expression in roots, stems and siliques. Whereas the kaempferol glycosides dominated in leaves, quercetin glycosides were more abundant in floral buds and flowers.
   follows step 13
23. UDP-α-D-glucose + kaempferol => H+ + kaempferol 7-O-glucoside + UDP (EC 2.4.1.237; RXN-8263)
   enzyme: flavonol 7-O-glucosyltransferase [Arabidopsis thaliana], encoded by UGT73B2 (AT4G34135); evidence: PMID 14697269. Note: The cDNA encoding a flavonol 3-O-glucosyltransferase (AtGT-1) was isolated from Arabidopsis thaliana. Its molecular function of attaching glucose to the 3-O-position of the C-ring was confirmed as recombinant protein expressed in E. coli. However, although the enzyme preferred to glucosylate the 3-O-position of flavonols such as kaempferol, quercetin and isorhamnetin, flavonoids missing the 3-hydroxyl group such as the flavanones eriodictyol and naringenin or the flavones luteolin and apigenin were glucosylated with high efficiency at the 7-O-position of the A-ring. In contrary to the reported substrate specificity of this enzyme another author reported the characterization of an enzyme encoded by the same locus (At4g34135) that has been specific for the 7-O-position (A-ring) of flavonols, flavanones and flavones but also had a lower affinity to glucosylate the 3-O-position (C-ring) of kaempferol and quercetin, eventually also forming the flavonol 3,5-diglucosides. The reversed position preference of the two reported enzymes originating from the same locus remains to be validated but may reflect the low substrate specificity of that glucosyltransferase (UGT73B2). Additional information: The Arabidopsis locus At4g34135 consists of two splice variants (At4g34135.1 and At4g34135.2)
   enzyme: flavonol 7-O-glucosyltransferase [Arabidopsis thaliana], encoded by UGT73B1 (AT4G34138). Note: The Arabidopsis thaliana UGT73B1 gene was shown to encode a protein with glucosyltransferase activity. The enzyme was expressed in E. coli as a GST-fusion protein. The purified protein was assayed for its substrate specificity: the enzyme was shown to catalyze the glucosylation of the naturally-occuring 2-cis-abscisate, as well as its 'unnatural' counterpart (-)-ABA.

Genes (85): UGT74F1, UGT73B4, UGT73G1, Glyma.12G058302, Glyma.06G206700, Lj1g0019313, Glyma.11G134300, UGT89B1, Lj1g0015449, Glyma.08G125600, UGT76E2, UGT71C1, Glyma.03G187600, Glyma.U031524, Lj1g0010913, Glyma.14G046500, Glyma.10G062600, Glyma.19G187000, UGT76E1, Glyma.19G187700, Glyma.19G187100, UGT71C4, Glyma.01G067100, Glyma.10G062300, UGT73C5, Glyma.03G187200, Lj5g0020897, UGT88A1, Lj1g0026479, UGT76E12, UGT76E11, AT2G26480, UGT73B2, UGT73C6, Lj2g0010208, Glyma.19G187500, Lj4g0022296, Glyma.10G262700, Glyma.17G166500, Glyma.19G187400, Glyma.03G187400, Glyma.09G128400, UGT73B1, Lj5g0002064, Glyma.18G274400, UGT71C2, Glyma.16G176000, Lj1g0005780, UGT84B1, Glyma.11G000500, LjContig00222g0010297, Glyma.02G104600, Glyma.02G105300, UGT71D1, Lj3g0021326, LjContig00155g0000309, LjContig00155g0013494, UGT73B3, Lj4g0025345, Lj1g0007161, UF3GT2, F3OGT, Glyma.02G104800, LjContig00155g0015810, Lj4g0004361, FGT, Lj6g0021042, LjContig00155g0015949, Lj4g0013360, UGT71C3, LjContig00155g0014724, UGT78D2, LjContig00155g0003088, UGT71B5, UGT72B3, UGT78D3, UGT71B8, Glyma.02G104700, UGT73B5, UGT71C5, UGT78D1, UGT71B1, UGT3, UGT89C1, UGT73J1
